# FKBP6
Organism: Homo sapiens
Identifier: O75344
Protein name: Inactive peptidyl-prolyl cis-trans isomerase FKBP6

Regulation collected from pathway and interaction resources:
- E2F4 (Transcription factor E2F4) regulates transcription of FKBP6 [HTRIdb; PMID 17531812]
- FOXP3 (Forkhead box protein P3) regulates transcription of FKBP6 [HTRIdb; PMID 20554955]
- Binding partners, no direction known: CCNK [HPRD, SPIKE; PMID 16189514, 16713569]; CDK5RAP3 [HINT, HuRI, IntAct; PMID 25910212, 25416956, 31515488, 32296183]; CFP [HuRI, IntAct; PMID 32296183]; FKBP6 [HINT, HuRI, IntAct; PMID 26567527, 32296183]; HSP90AA1 [HPRD, SPIKE; PMID 19001379]; IHO1 [HINT, IntAct; PMID 25910212, 25416956, 29892012, 31515488]; LZTS2 [HINT, IntAct; PMID 25910212, 25416956, 31515488]; MEOX2 [HINT, HuRI; PMID 25910212]; NME7 [HPRD, HuRI, IntAct, SPIKE; PMID 16189514, 32296183]; OSBP [HINT, IntAct, Lit-BM-17; PMID 33961781, 25036637, 26186194]; SUMO1P1 [HINT, IntAct; PMID 25910212, 25416956]

Intercellular roles and location: intracellular